Organism: Pseudomonas aeruginosa PAO1
Location: Cytoplasmic Membrane
General function: protein secretion by the type II secretion system
Specific function: protein transporter activity

Protein: general secretion pathway protein G PilD-dependent protein PddA (xcpT, PA3101); also called pddA